POM121L12 (Homo sapiens): relations recorded in Comparative Toxicogenomics Database

POM121L12 is affected by Resveratrol [PMID 23557933]; atrazine [PMID 22378314]; benzo[a]pyrene [PMID 27901495]; valproic acid [PMID 29154799].